# CHEBI:166824+CHEBI:53000+HLA-DMA+HLA-DQB2
Organism: Homo sapiens
Identifier: complex of CHEBI:166824_CHEBI:53000_P05538_P28067

Regulation collected from pathway and interaction resources:
- LAG3 (Lymphocyte activation gene 3 protein) inhibits CHEBI:166824+CHEBI:53000+HLA-DMA+HLA-DQB2 [SIGNOR; PMID 35413245]